TPC2
Class: voltage-gated ion channel
Family: CatSper and Two-Pore channels (TPC)
Genes: human TPCN2; mouse Tpcn2; rat Tpcn2

Ligands:
Approved drug: verapamil (channel blocker, inhibition; pIC50 5.0; human; PMID 23063126)
TPC2-A1-N (activator, activation, selective; pEC50 5.1; human; PMID 32167471)
TPC2-A1-P (activator, activation, selective; pEC50 5.0; human; PMID 32167471)
phosphatidyl (3,5) inositol bisphosphate (activator, activation; pEC50 6.4; human; PMID 23063126)
MT-8 (inhibitor, inhibition; pIC50 5.6; human; PMID 33875769)
SG-005 (inhibitor, inhibition; pIC50 5.6; human; PMID 33626324)
SG-094 (inhibitor, inhibition; pIC50 5.1; human; PMID 33626324)
UM-9 (inhibitor, inhibition; pIC50 5.0; human; PMID 33875769)